Pathway: LPS lipid A biosynthesis
Organism: Pseudomonas putida (strain GB-1)

Class: Bacterial outer membrane biogenesis

Member: Bifunctional protein GlmU, gene glmU (PputGB1_5429), UniProt B0KRA6, EC 2.7.7.23, 2.3.1.157
  alpha-D-glucosamine 1-phosphate + acetyl-CoA = N-acetyl-alpha-D-glucosamine 1-phosphate + CoA + H(+) [RHEA:13725]
  N-acetyl-alpha-D-glucosamine 1-phosphate + UTP + H(+) = UDP-N-acetyl-alpha-D-glucosamine + diphosphate [RHEA:13509]
  Cofactors: Mg(2+)
  Location: Cytoplasm
  Function: Catalyzes the last two sequential reactions in the de novo biosynthetic pathway for UDP-N-acetylglucosamine (UDP-GlcNAc). The C-terminal domain catalyzes the transfer of acetyl group from acetyl coenzyme A to glucosamine-1-phosphate (GlcN-1-P) to produce N-acetylglucosamine-1-phosphate (GlcNAc-1-P), which is converted into UDP-GlcNAc by the transfer of uridine 5-monophosphate (from uridine 5-triphosphate), a reaction catalyzed by the N-terminal domain.
  Evidence for the pathway: by sequence model
Member: Lipid-A-disaccharide synthase, gene lpxB (PputGB1_1159), UniProt B0KSB2, EC 2.4.1.182
  a lipid X + a UDP-2-N,3-O-bis[(3R)-3-hydroxyacyl]-alpha-D-glucosamine = a lipid A disaccharide + UDP + H(+) [RHEA:67828]
  Evidence for the pathway: by sequence model
Member: UDP-3-O-acylglucosamine N-acyltransferase, gene lpxD (PputGB1_1156), UniProt B0KSA9, EC 2.3.1.191
  a UDP-3-O-[(3R)-3-hydroxyacyl]-alpha-D-glucosamine + a (3R)-hydroxyacyl-[ACP] = a UDP-2-N,3-O-bis[(3R)-3-hydroxyacyl]-alpha-D-glucosamine + holo-[ACP] + H(+) [RHEA:53836]
  Function: Catalyzes the N-acylation of UDP-3-O-acylglucosamine using 3-hydroxyacyl-ACP as the acyl donor. Is involved in the biosynthesis of lipid A, a phosphorylated glycolipid that anchors the lipopolysaccharide to the outer membrane of the cell.
  Evidence for the pathway: by sequence model
